A biochemical reaction

## Equation
Dihydrokalafungin dihydroquinone form + Reduced FMN + Oxygen <=> DHKred-OH + FMN + H2O

## Compounds
H2O (C00001, H2O)
Oxygen (C00007, O2)
FMN (C00061, C17H21N4O9P)
Reduced FMN (C01847, C17H23N4O9P)
DHKred-OH (C18358, C16H16O7)
Dihydrokalafungin dihydroquinone form (C18360, C16H16O6)

## Substrate-product pairs
DHKred-OH / Dihydrokalafungin dihydroquinone form (RC00046)
FMN / Reduced FMN (RC00126)

## Pathways
Biosynthesis of type II polyketide products (map01057)
Biosynthesis of secondary metabolites (map01110)

This reaction is dihydrokalafungin-dihydroquinone,FMNH2:oxygen oxidoreductase (hydroxylating).
KEGG reaction R09313

## Enzymes
(EC 1.14.14.-)

## Orthologs
two-component flavin-dependent monooxygenase (actVA5, K14630)

## References
Valton J et al. Mechanism and regulation of the Two-component FMN-dependent monooxygenase ActVA-ActVB from Streptomyces coelicolor. J Biol Chem 283:10287-96 (2008) PMID:18245777
Valton J et al. An aromatic hydroxylation reaction catalyzed by a two-component FMN-dependent Monooxygenase. The ActVA-ActVB system from Streptomyces coelicolor. J Biol Chem 281:27-35 (2006) PMID:16267053
